bZIP transcription factor complex, Fos-Jun
Organism: Mus musculus
Complex Portal accession: CPX-611
Also called: FOS-JUN complex; c-FOS/c-JUN complex; AP-1 complex
Assembly: Heterodimer

Transcription factor complex which binds to a specific DNA consensus sequence to regulate transcription. The DNA recognition sequence depends on the composition of the bZIP dimer with the complex either binding to the preferred region of one of the partners or to a novel bZIP cognate site. Fos-Jun is capable of binding DNA on its own or as part of larger, ternary complexes with more specific transcription factor activity.

Properties: Dimerization is mediated by the basic leucine-zipper (bZIP) 60-80 amino acid domain, consisting of a highly conserved DNA binding basic region and a more diversified leucine zipper dimerization region. The latter domain adopts an alpha helical structure where leucine, or leucine-like, side chains line up on the same side of the helix and interact with the alpha helix of the leucine zipper of the other family member to enable dimer formation. DNA binding specificity appears to be linked to low-affinity binding sites which guide transcription factors to their cognate target sites. The FOS-JUN heterodimer grips the major groove with its N-terminal domains. Capable of binding the DNA in different orientations with respect to the DNA axis. May form heterotetramers.

Gene Ontology: nucleus (GO:0005634); transcriptional activator activity, RNA polymerase II transcription regulatory region sequence-specific binding (GO:0001228); RNA polymerase II transcription regulatory region sequence-specific DNA binding (GO:0000977); AP1 complex (GO:0035976); regulation of transcription from RNA polymerase II promoter (GO:0006357)

Components:
- Fos (Protein c-Fos, UniProt P01101), 1 copy
- Jun (Transcription factor Jun, UniProt P05627), 1 copy

Evidence: physical interaction evidence used in manual assertion (ECO:0000353); intact:EBI-7906192
References: PMID 1631061, PMID 9443941, PMID 8628277, PMID 14668816, PMID 7816143, PMID 28186491, PMID 23661758